Reaction: UDP-N-acetyl-alpha-D-glucosamine [side 1] + UMP [side 2] = UDP-N-acetyl-alpha-D-glucosamine [side 2] + UMP [side 1]
Mass and charge balanced. Transport between compartments.
Compounds:
- UDP-N-acetyl-alpha-D-glucosamine (MNXM1104529; chebi:57705), C17H25N3O17P2, charge -2, SMILES CC(=O)N[C@H]1[C@@H](OP(=O)([O-])OP(=O)([O-])OC[C@H]2O[C@@H](N3C=CC(=O)NC3=O)[C@H](O)[C@@H]2O)O[C@H](CO)[C@@H](O)[C@@H]1O
- UMP (MNXM1104823; chebi:57865), C9H11N2O9P, charge -2, SMILES O=C1C=CN([C@@H]2O[C@H](COP(=O)([O-])[O-])[C@@H](O)[C@H]2O)C(=O)N1

The same reaction in each source database:
- BiGG: UMP C9H11N2O9P [cytosol] + UDP-N-acetyl-D-glucosamine [Golgi] = UDP-N-acetyl-D-glucosamine [cytosol] + UMP C9H11N2O9P [Golgi]
- BiGG: UMP C9H11N2O9P [cytosol] + UDP-N-acetyl-D-glucosamine [endoplasmic reticulum] = UDP-N-acetyl-D-glucosamine [cytosol] + UMP C9H11N2O9P [endoplasmic reticulum]
- Rhea: UMP(out) + UDP-N-acetyl-alpha-D-glucosamine(in) = UMP(in) + UDP-N-acetyl-alpha-D-glucosamine(out)
- VMH: UDP-N-acetyl-alpha-D-glucosamine(2-) [cytosol] + UMP [Golgi] => UDP-N-acetyl-alpha-D-glucosamine(2-) [Golgi] + UMP [cytosol]
- VMH: UDP-N-acetyl-alpha-D-glucosamine(2-) [cytosol] + UMP [endoplasmic reticulum] => UMP [cytosol] + UDP-N-acetyl-alpha-D-glucosamine(2-) [endoplasmic reticulum]

Names: UDP-GlcNAc Golgi transport via CMP antiport; Drug/Metabolite Transporter (DMT)
EC numbers: 2.A.7.12.7
Source identifiers: BiGG UGLCNACtg, BiGG r0845, Rhea 72695, VMH UGLCNACtg, VMH r0845
MetaNetX MNXR105086
